# JADE1-NPHP4 complex

Organism: Homo sapiens
Source: CORUM
Cell line: HEK293T cells
Purification: coimmunoprecipitation
Reference: PMID 22654112

Subunits (2):
- JADE1 (jade family PHD finger 1): Protein Jade-1
- NPHP4 (nephrocystin 4): Nephrocystin-4

Functions: negative regulation of Wnt signaling pathway; ciliary base
